A glycan

Properties
  Mass: 603.5
  Composition: (Gal)1 (Neu5Ac)1 (Xyl)1

The glycan described above: (Gal)1 (Neu5Ac)1 (Xyl)1
KEGG glycan G00828
